Organism: Bos taurus
Type: enzyme
General function: Energy production and conversion
Specific function: Core subunit of the mitochondrial membrane respiratory chain NADH dehydrogenase (Complex I) that is believed to belong to the minimal assembly required for catalysis. Complex I functions in the transfer of electrons from NADH to the respiratory chain. The immediate electron acceptor for the enzyme is believed to be ubiquinone.

Associated metabolites
Ubiquinol; QH2; NADH; Ubiquinone; Ubiquinol-6

Protein: NADH-ubiquinone oxidoreductase chain 4 (gene ND4, UniProt Q45MC9, BMDBP00308)